Il9r: innate immunity interactions
Curated in InnateDB. Organism: Mus musculus.

Complex of 3 interactors (physical association; Il9 dna). protein cross-linking with a bifunctional reagent, mast cell, PMID 7718508
Il9 interacts with Il9r (physical association; Il9 dna). protein cross-linking with a bifunctional reagent, mast cell, PMID 7718508
Il9 physically interacts with Il9r (physical interaction; Il9 dna). protein cross-linking with a bifunctional reagent, T cell, lymphoid cell line, PMID 2145361